Reaction: (S)-2-amino-6-oxohexanoate + H2O2 + L-glutamate = L-saccharopine + O2 + H2O
Not balanced or not checked.
Compounds:
- (S)-2-amino-6-oxohexanoate (MNXM165355; sabiorkM:27931)
- H2O2 (MNXM732620; chebi:16240), H2O2, charge 0, SMILES [H]OO[H]
- L-glutamate (MNXM741173; chebi:29985), C5H8NO4, charge -1, SMILES [NH3+][C@@H](CCC(=O)[O-])C(=O)[O-]
- L-saccharopine (MNXM735171; chebi:57951), C11H19N2O6, charge -1, SMILES [NH3+][C@@H](CCCC[NH2+][C@@H](CCC(=O)[O-])C(=O)[O-])C(=O)[O-]
- O2 (MNXM735438; chebi:15379), O2, charge 0, SMILES O=O
- H2O (WATER; mnx:WATER), H2O, charge 0, SMILES [H]O[H]

The same reaction in each source database:
- SABIO-RK: H2O + O2 + N6-(L-1,3-Dicarboxypropyl)-L-lysine = L-Glutamate + H2O2 + (S)-2-amino-6-oxohexanoate

Names: L-saccharopine oxidase
EC numbers: 1.5.3.18 (L-saccharopine oxidase)
Source identifiers: SABIO-RK 12707
MetaNetX MNXR131458
